# RNF224
Type: protein
Organism: Homo sapiens
Identifier: P0DH78
Protein name: RING finger protein 224

Curated causal relations that act on it:
Ub:E2 (complex: E2 conjugating enzyme, Ubiquitin) up-regulates the activity of RNF224 by ubiquitination.
  Evidence (PMID 34199813; Homo sapiens): The ubiquitination process is mediated sequentially by three classes of enzymes consisting of a Ub-activating enzyme E1, a Ub-conjugating enzyme E2, and a Ub ligase E3. Ub is first activated by E1 in an adenosine 5′-triphosphate (ATP)-dependent manner t